Pathway: 4-nitrophenol degradation
Organism: Pseudomonas sp. (strain WBC-3)

Class: Xenobiotic degradation

Member: Para-nitrophenol 4-monooxygenase, gene pnpA, UniProt C1I201, EC 1.14.13.167
  4-nitrophenol + NADPH + O2 + H(+) = 1,4-benzoquinone + nitrite + NADP(+) + H2O [RHEA:34327] PMID:19218392
  Cofactors: FAD
Member: p-benzoquinone reductase, gene pnpB, UniProt C1I202, EC 1.6.5.6
  1,4-benzoquinone + NADPH + H(+) = hydroquinone + NADP(+) [RHEA:23488] PMID:19218392
  Cofactors: FMN
